Phenylalanine
Gallus gallus, Comparative Toxicogenomics Database, MeSH D010649

Effects on cell and tissue processes:
- [[Sodium Selenite results in increased abundance of Selenium] which affects amino acid metabolic process] which results in increased abundance of Phenylalanine, in Ovum (PMID 36435000)
- [Thiram affects amino acid metabolic process] which results in decreased abundance of Phenylalanine, in Heart (PMID 36288636)
